Cyclizine H1-Antihistamine Action
Source: PathBank, through Pathway Commons. Organism: Homo sapiens.
Genes (8): GNAQ, GNB1, GNG2, HRH1, ITPR1, NFKB1, PLCB1, PRKCB
Small molecules (5): 1,2-diacyl-sn-glycerol; 1-phosphatidyl-1D-myo-inositol 4,5-bisphosphate; 1D-myo-inositol 1,4,5-trisphosphate; calcium(2+); histamine
Pathway Commons derived these pairs by rule from the database's reactions. Any PMIDs belong to those reactions, and may not test the pair.

Binary relations derived from the pathway's reactions:
- histamine affects HRH1 [PMID 2419744, 11238657, 12147327, 16354729, 18360087, 23333628].
- 1-phosphatidyl-1D-myo-inositol 4,5-bisphosphate is consumed under control of PLCB1 [PMID 11672421, 11752597, 15219998, 15343367, 17376402].
- 1-phosphatidyl-1D-myo-inositol 4,5-bisphosphate is used to produce 1D-myo-inositol 1,4,5-trisphosphate [PMID 7486687, 10579907, 11399424, 11672421, 11752597, 13678960 and 5 more]; 1,2-diacyl-sn-glycerol.
- PLCB1 controls production of 1D-myo-inositol 1,4,5-trisphosphate [PMID 1319997, 1328213, 1708307, 2558572, 3144974, 7683662 and 35 more]; 1,2-diacyl-sn-glycerol [PMID 1333955, 1374290, 1376928, 1599430, 1644792, 1705565 and 20 more].
- ITPR1 controls transport of the chemical calcium(2+) [PMID 1693919, 11413485, 12471263, 15545263, 16920709, 17429043 and 5 more].
- Found in complexes with one another: GNAQ, GNB1, GNG2, HRH1 [PMID 7972043, 9238069, 10518015, 15004227, 15782186, 16099817 and 3 more].
- GNAQ interacts with PLCB1 [PMID 11753430, 12193606, 16754659].
- NFKB1 interacts with PRKCB.